Pathway: pyridoxal 5'-phosphate salvage
Organism: Pseudomonas putida (strain W619)

Class: Cofactor metabolism

Sub-pathway: pyridoxal 5'-phosphate from pyridoxal
Step 1 of 1: Pyridoxal kinase PdxY, gene pdxY (PputW619_5135), UniProt B1JFM7, EC 2.7.1.35
  pyridoxal + ATP = pyridoxal 5'-phosphate + ADP + H(+) [RHEA:10224]
  Cofactors: Mg(2+)
  Function: Pyridoxal kinase involved in the salvage pathway of pyridoxal 5'-phosphate (PLP). Catalyzes the phosphorylation of pyridoxal to PLP.
  Evidence for the pathway: by sequence model

Sub-pathway: pyridoxal 5'-phosphate from pyridoxamine 5'-phosphate
Step 1 of 1: Pyridoxine/pyridoxamine 5'-phosphate oxidase, gene pdxH (PputW619_1150), UniProt B1J1C4, EC 1.4.3.5
  pyridoxamine 5'-phosphate + O2 + H2O = pyridoxal 5'-phosphate + H2O2 + NH4(+) [RHEA:15817]
  pyridoxine 5'-phosphate + O2 = pyridoxal 5'-phosphate + H2O2 [RHEA:15149]
  Cofactors: FMN
  Function: Catalyzes the oxidation of either pyridoxine 5'-phosphate (PNP) or pyridoxamine 5'-phosphate (PMP) into pyridoxal 5'-phosphate (PLP).
  Evidence for the pathway: by sequence model

Sub-pathway: pyridoxal 5'-phosphate from pyridoxine 5'-phosphate
Step 1 of 1: Pyridoxine/pyridoxamine 5'-phosphate oxidase, gene pdxH (PputW619_1150), UniProt B1J1C4, EC 1.4.3.5
  pyridoxamine 5'-phosphate + O2 + H2O = pyridoxal 5'-phosphate + H2O2 + NH4(+) [RHEA:15817]
  pyridoxine 5'-phosphate + O2 = pyridoxal 5'-phosphate + H2O2 [RHEA:15149]
  Cofactors: FMN
  Evidence for the pathway: by sequence model
